MNXR123102: RXN0-1081.c

Reaction: H(+) + an adenosine34 in [tRNAArg2] + H2O = an inosine34 in [tRNAArg2] + NH4(+)
Mass and charge balanced.
Compounds:
- H(+) (MNXM1; mnx:PROTON), H, charge 1, SMILES [H+]
- an adenosine34 in [tRNAArg2] (MNXM22219; metacycM:tRNA-Arg-adenosine34), C10H11N5O10P2*2, charge -2, SMILES [*]OP(=O)([O-])OC[C@H]1O[C@@H](N2C=NC3=C(N)N=CN=C32)[C@H](O)[C@@H]1OP(=O)([O-])O[*]
- H2O (WATER; mnx:WATER), H2O, charge 0, SMILES [H]O[H]
- an inosine34 in [tRNAArg2] (MNXM22220; metacycM:tRNA-Arg-inosine34), C10H10N4O11P2*2, charge -2, SMILES [*]OP(=O)([O-])OC[C@H]1O[C@@H](N2C=NC3=C2N=CNC3=O)[C@H](O)[C@@H]1OP(=O)([O-])O[*]
- NH4(+) (MNXM729302; chebi:28938), H4N, charge 1, SMILES [H][N+]([H])([H])[H]
EC numbers: 3.5.4; 3.5.4.-

The same reaction in each source database:
- MetaCyc RXN0-1081: H+ + an adenosine34 in [tRNAArg2] + H2O => an inosine34 in [tRNAArg2] + ammonium
- ModelSEED rxn25976 (RXN0-1081.c): H2O + H+ + tRNA-Arg-adenosine34 = NH3 + tRNA-Arg-inosine34
- ModelSEED rxn37808 (RXN0-1081.d): H2O + H+ + tRNA-Arg-adenosine34 = NH3 + tRNA-Arg-inosine34
- ModelSEED rxn48058: H2O + H+ + tRNA-Arg-adenosine34 = NH4+ + tRNA-Arg-inosine34
